Kif15 (kinesin family member 15)
Rattus norvegicus, PhosphoSitePlus regulatory sites

Protein type: Microtubule-binding; Motor
UniProt: Q7TSP2

Modified sites with a known effect (1):
- T1142 phosphorylation: EYPQSPKtPPHFQTH | function: molecular association, regulation | process: cell motility, inhibited | protein binding: MYO3B (induced) | PMID 27170353
